# lmrA regulon

Organism: Bacillus subtilis subsp. subtilis str. 168
Source: Abasy Atlas

Repressed targets (5):
- yxaF (BSU39990), HTH-type transcriptional regulator YxaF: weak evidence
- qdoI (BSU39980), quercetin dioxygenase: weak evidence
- yxaH (BSU39970), hypothetical protein: weak evidence
- lmrB (BSU02670), lincomycin resistance protein LmrB: weak evidence
- lmrA (BSU02680), TetR family transcriptional regulator: weak evidence

Regulator gene: BSU02680, transcriptional repressor of lmrAB and yxaGH operons (flavonoid and antibiotic resistance)
